One subsystem of iEC1368_DH5a, a genome-scale metabolic model of Escherichia coli DH5[alpha]: 9 reactions and 8 genes.
The model file names no subsystems; reactions are grouped by the subsystem or pathway that their identifiers have in BiGG, VMH, KEGG or MetaCyc, so a group may be only a fragment of its pathway.

reaction | equation | compartment | EC | gene rule | PMID
Aminoacetone:oxygen oxidoreductase(deaminating)(flavin-containing) | Aminoacetone + H2O + O2 -> Hydrogen peroxide + Methylglyoxal + Ammonium | cytosol | 1.4.3.4, 1.4.3.21, 1.4.3.6 | - | -
Aldose reductase (methylglyoxal) | H+ + Methylglyoxal + NADPH -> Acetol cytosol + NADP+ | cytosol | 1.1.1.- | DkgA [locus_3648] or DkgB [locus_4208] or YeaE [locus_605] or Gpr [locus_3637] | -
Glyoxalase III | H2O + Methylglyoxal -> H+ + D-Lactate | cytosol | 4.2.1.130 | - | -
D-Lactaldehyde:NAD+ 1-oxidoreductase | H+ + Methylglyoxal + NADH -> D-Lactaldehyde + NAD+ | cytosol | 1.1.1.79, 1.1.1.78 | GldA [locus_2894] | -
Lacaldehyde reductase (R-propane-1,2-diol forming) | H+ + D-Lactaldehyde + NADH <-> (R)-Propane-1,2-diol + NAD+ | cytosol | 1.1.1.77 | - | -
L-Lactaldehyde:NADP+ 1-oxidoreductase | H+ + Methylglyoxal + NADPH -> L-Lactaldehyde + NADP+ | cytosol | 1.1.1.283, 1.2.1.49 | - | -
Lactoylglutathione lyase | Reduced glutathione + Methylglyoxal -> (R)-S-Lactoylglutathione | cytosol | 4.4.1.5 | GloA [locus_738] | -
Hydroxyacylglutathione hydrolase | H2O + (R)-S-Lactoylglutathione -> Reduced glutathione + H+ + D-Lactate | cytosol | 3.1.2.6 | GloB [locus_4203] | -
Methylglyoxal synthase | Dihydroxyacetone phosphate -> Methylglyoxal + Phosphate | cytosol | 4.2.3.3 | MgsA [locus_259] | -

Genes: DkgA, DkgB, YeaE, Gpr, GloB, GldA, GloA, MgsA

Subsystem: Methylglyoxal Metabolism